Possible Homo sapiens genes, matched automatically to the figure's text: HRAS, KLK3, PLAG1, PROS1, NPEPPS, PSAT1, FOLH1, SH2B1, FOLH1B

Caption: A) STRING network of 141 more abundant NP small EV proteins; B) Cluster 1: Complement component C1q complex (red), complement and coagulation cascades (blue), complement activation classical pathway (green); C) Cluster 2: Proteasome (red); D) Cluster 3: Axon (blue), axon guidance receptor activity (red), Ephrin signaling (green); E) Cluster 4: Ras signaling (red), axon guidance (green) and MAPK signaling pathway (blue); F) Cluster 5: Hemostasis (green), regulation of MAPK cascade (blue), complement and coagulation cascades (red); G) Cluster 6: ECM (pink), integrin binding (light green), collagen binding (sky blue), ECM receptor interaction (red), PI3K/AKT signaling pathway (blue), ECM organization (yellow), signaling by RTKs (dark green). STRING: Search tool for the retrieval of interacting genes/proteins; NP: Nucleus pulposus
Paper: Proteomic profiling of small extracellular vesicles from bovine nucleus pulposus cells. Ankita Samanta, et al. PLoS One. 2025;20(5). PMC12121814, F8
Pathway figure: Functional clusters of more abundant NP small EV proteins
